Ifnar1: innate immunity interactions
Curated in InnateDB. Organism: Mus musculus.

- Ep300 interacts with Ifnar1 (physical association). anti bait coimmunoprecipitation, fibroblast, PMID 17923090
- FBXW11 interacts with Ifnar1 (physical association). coimmunoprecipitation, PMID 14532120; pull down, PMID 14532120
- IFNB1 interacts with Ifnar1 (physical association; IFNB1 dna). blue native page, PMID 23872679; surface plasmon resonance array, PMID 23872679; x-ray crystallography, PMID 23872679
- Ifnar1 interacts with Axl (physical association). coimmunoprecipitation, PMID 18083102; anti bait coimmunoprecipitation, Bone marrow-derived dendritic cells, PMID 18083102
- Socs1 interacts with Ifnar1 (physical association; Socs1 dna). anti bait coimmunoprecipitation, epithelial cell, embryonic kidney cell line, PMID 21757742
- Stat4 physically interacts with Ifnar1 (physical interaction). gst pull down, fibrosarcoma cell line, PMID 17095088